Curated chemical-gene interactions, Comparative Toxicogenomics Database
Organism: Mus musculus

The compound results in increased activity of protein:
- Taar1 (PMID 19725810)

Interactions in context:
- [the compound results in increased activity of TAAR1 protein] which results in increased abundance of Cyclic AMP (PMID 19725810)

Compound: Tyramine (MeSH D014439)
